Reaction catalysed:
- alpha-maltose 6'-phosphate + H2O = D-glucose 6-phosphate + D-glucose
Rhea reactions: alpha-maltose 6'-phosphate + H2O = D-glucose 6-phosphate + D-glucose (RHEA:20421)
Cofactors recorded on its proteins: NAD(+) (6), Mn(2+) (6), Co(2+) (4), Ni(2+) (4), Fe(2+) (3), Mg(2+) (1)
Pathways recorded on its proteins:
- Glycan biosynthesis; sucrose metabolism (1)
- Glycan degradation; maltose degradation (1)

Swiss-Prot proteins (6 in 5 organisms):
- Bacillus subtilis (strain 168): glvA (P54716)
- Clostridium acetobutylicum (strain ATCC 824 / DSM 792 / JCM 1419 / IAM 19013 / LMG 5710 / NBRC 13948 / NRRL B-527 / VKM B-1787 / 2291 / W): malH (Q97LM4)
- Fusobacterium mortiferum: malH (O06901)
- Klebsiella pneumoniae: aglB (Q9AGA6)
- Lacticaseibacillus paracasei (strain ATCC 334 / BCRC 17002 / CCUG 31169 / CIP 107868 / KCTC 3260 / NRRL B-441) (Lactobacillus paracasei): simA (Q03C44), LSEI_2684 (Q034G9)

This is EC 3.2.1.122, maltose-6'-phosphate glucosidase.
Other names: phospho-alpha-glucosidase
Class: Hydrolases (EC 3.-.-.-) > Glycosylases (EC 3.2.-.-) > Glycosidases, i.e. enzymes hydrolyzing O- and S-glycosyl compounds (EC 3.2.1.-)
Comments:
- Hydrolyzes a variety of 6-phospho-alpha-D-glucosides, including alpha-maltose 6-phosphate, alpha,alpha-trehalose 6-phosphate, sucrose 6-phosphate and p-nitrophenyl-alpha-D-glucopyranoside 6-phosphate (as a chromogenic substrate).
- The enzyme is activated by Fe(2+), Mn(2+), Co(2+) and Ni(2+).
- It is rapidly inactivated in air.
